Serine hydroxymethyltransferase (glyA, PA4602); also called SHMT, Serine methylase

Organism: Pseudomonas aeruginosa PAO1
Location: Cytoplasm
General function: Involved in catalytic activity
Specific function: Interconversion of serine and glycine

Reactions:
L-Serine + 5,6,7,8-Tetrahydromethanopterin <=> 5,10-Methylenetetrahydromethanopterin + Glycine + Water
Tetrahydrofolic acid + L-Serine <=> 5,10-Methylene-THF + Glycine + Water

Metabolites:
5,10-Methenyltetrahydrofolate; 5,10-Methylene-THF; Acetaldehyde; D-Alanine; Glycine; Hydrogen ion; L-Alanine; L-Allothreonine; L-Serine; L-Threonine; N5-Formyl-H4F; Pyridoxal 5'-phosphate; Pyridoxamine 5'-phosphate; Pyruvic acid; Tetrahydrofolic acid; Water

Gene Ontology:
Function: binding; catalytic activity; cofactor binding; glycine hydroxymethyltransferase activity; methyltransferase activity; pyridoxal phosphate binding; transferase activity; transferase activity, transferring one-carbon groups
Process: cellular amino acid and derivative metabolic process; cellular amino acid metabolic process; cellular metabolic process; glycine metabolic process; L-serine metabolic process; metabolic process; serine family amino acid metabolic process